grnb (ZFIN:ZDB-GENE-030131-7393)
Organism: Danio rerio
Type: Gene Ontology causal activity model

Annotated activities:
- grnb acts causally upstream of or within axon extension [PMID 20967127]